# tagU regulon

Organism: Bacillus subtilis 168
Source: CoryneRegNet 7

Targets (1):
Operon starting at BSU_35640
  - lytA (BSU_35640), membrane bound lipoprotein: experimental (DBTBS), PMID 1357079, 16306698

Regulator gene: BSU_35650, teichoic acid-peptidoglycan tethering enzyme (LCP component) with transcription regulator domain of major autolysin expression
